EC 1.14.99.39: ammonia monooxygenase (BRENDA) (part 1 of 4)
Reaction: NH3 + a reduced acceptor + O2 = NH2OH + an acceptor + H2O
Class: Oxidoreductases > Acting on paired donors, with incorporation or reduction of molecular oxygen > Miscellaneous
Synonyms: AMO, amoA, AmoB, AmoC3
BRENDA pathways: nitrate assimilation
MetaCyc pathways: ammonia oxidation I (aerobic); ammonia oxidation III
KEGG pathways: Chloroalkane and chloroalkene degradation; Microbial metabolism in diverse environments; Nitrogen metabolism

Protein:
- Nitrosomonas europaea, Methylococcus capsulatus, Nitrosococcus halophilus, Nitrosomonas mobilis, Nitrosomonas mobilis Nc 2, Nitrosospira multiformis, Nitrosospira sp., Paracoccus denitrificans, Nitrosococcus oceani, Nitrobacter winogradskyi, Nitrobacter winogradskyi Nb-255, ATCC 25391, Nitrosococcus oceani ATCC 19707, Nitrosomonas europaea ATCC 19718, Nitrosopumilus maritimus, Acinetobacter sp., Acinetobacter sp. Y16, Proteobacteria, Candidatus Nitrosotalea, Nitrosopumilus, Nitrososphaera, Candidatus Nitrosocaldus yellowstonensis [Arp 2002, Hyman 1988, Keener 1993, Juliette 1993a, Juliette 1993b, Hyman 1994, Stein 1997, Fiencke 2006, Keener 1998, Whittaker 2000, Gilch 2009a, Hyman 1993, Moi 1996, Zahn 1996, Holmes 1995, Shears 1986, Rasche 1990, Ensign 1993, Juliette 1995, Schmidt 2008, Gilch 2009b, Martens-Habbena 2011, Zhang 2013, Kitamura 2016, Macqueen 2016]
- further papers [Lawton 2014]
- archeae living associated to the barrel sponge Xestospongia muta in Carribean reefs, gene amoA encoding the catalytic alpha-subunit of the AMO enzyme; Crenarchaeota [Lopez-Legentil 2010]
- gene amoA; Nitrosococcus oceani, Nitrosococcus oceani ATCC 19707 [Tavormina 2011]
- isolated from Songhua River in winter, China; Acinetobacter sp., Acinetobacter sp. Y16 [Zhang 2015]
- water column and sedimentwater interface of the two freshwater lakes Plusssee and Schoehsee and the Baltic Sea; unidentified [Kim 2008]
- A0A1L2D5R8; uncultured beta proteobacterium [Wang 2017]
- A0A1L2D5S3; uncultured Nitrospirae bacterium [Wang 2017]

References:
[Arp 2002] Arp, D.J.; Sayavedra-Soto, L.A.; Hommes, N.G. Molecular biology and biochemistry of ammonia oxidation by Nitrosomonas europaea (2002), Arch. Microbiol., 178, 250-255.
[Hyman 1988] Hyman, M.R.; Murton, I.B.; Arp, D.J. Interaction of ammonia monooxygenase from Nitrosomonas europaea with alkanes, alkenes, and alkynes (1988), Appl. Environ. Microbiol., 54, 3187-3190.
[Keener 1993] Keener, W.K.; Arp, D.J. Kinetic studies of ammonia monooxygenase inhibition in Nitrosomonas europaea by hydrocarbons and halogenated hydrocarbons in an optimized whole-cell assay (1993), Appl. Environ. Microbiol., 59, 2501-2510.
[Juliette 1993a] Juliette, L.Y.; Hyman, M.R.; Arp, D.J. Inhibition of ammonia oxidation in Nitrosomonas europaea by sulfur compounds: thioethers are oxidized to sulfoxides by ammonia monooxygenase (1993), Appl. Environ. Microbiol., 59, 3718-3727.
[Juliette 1993b] Juliette, L.Y.; Hyman, M.R.; Arp, D.J. Mechanism-based inactivation of ammonia monooxygenase in Nitrosomonas europaea by allylsulfide (1993), Appl. Environ. Microbiol., 59, 3728-3735.
[Hyman 1994] Hyman, M.R.; Page, C.L.; Arp, D.J. Oxidation of methyl fluoride and dimethyl ether by ammonia monooxygenase in Nitrosomonas europaea (1994), Appl. Environ. Microbiol., 60, 3033-3035.
[Stein 1997] Stein, L.Y.; Arp, D.J.; Hyman, M.R. Regulation of the synthesis and activity of ammonia monooxygenase in Nitrosomonas europaea by altering pH to affect NH3 availability (1997), Appl. Environ. Microbiol., 63, 4588-4592.
[Fiencke 2006] Fiencke, C.; Bock, E. Immunocytochemical localization of membrane-bound ammonia monooxygenase in cells of ammonia oxidizing bacteria (2006), Arch. Microbiol., 185, 99-106.
[Keener 1998] Keener, W.K.; Russell, S.A.; Arp, D.J. Kinetic characterization of the inactivation of ammonia monooxygenase in Nitrosomonas europaea by alkyne, aniline and cyclopropane derivatives (1998), Biochim. Biophys. Acta, 1388, 373-385.
[Whittaker 2000] Whittaker, M.; Bergmann, D.; Arciero, D.; Hooper, A.B. Electron transfer during the oxidation of ammonia by the chemolithotrophic bacterium Nitrosomonas europaea (2000), Biochim. Biophys. Acta, 1459, 346-355.
[Gilch 2009a] Gilch, S.; Meyer, O.; Schmidt, I. A soluble form of ammonia monooxygenase in Nitrosomonas europaea (2009), Biol. Chem., 390, 863-873.
[Hyman 1993] Hyman, M.R.; Arp, D.J. An electrophoretic study of the thermal- and reductant-dependent aggregation of the 27 kDa component of ammonia monooxygenase from Nitrosomonas europaea (1993), Electrophoresis, 14, 619-627.
[Moi 1996] Moi, J.W.; Crossman, L.C.; Spiro, S.; Richardson, D.J. The purification of ammonia monooxygenase from Paracoccus denitrificans (1996), FEBS Lett., 387, 71-74.
[Zahn 1996] Zahn, J.A.; Arciero, D.M.; Hooper, A.B.; DiSpirito, A.A. Evidence for an iron center in the ammonia monooxygenase from Nitrosomonas europaea (1996), FEBS Lett., 397, 35-38.
[Kim 2008] Kim, O.S.; Junier, P.; Imhoff, J.F.; Witzel, K.P. Comparative analysis of ammonia monooxygenase (amoA) genes in the water column and sediment-water interface of two lakes and the Baltic Sea (2008), FEMS Microbiol. Ecol., 66, 367-378.
[Holmes 1995] Holmes, A.J.; Costello, A.; Lidstrom, M.E.; Murrell, J.C. Evidence that particulate methane monooxygenase and ammonia monooxygenase may be evolutionarily related (1995), FEMS Microbiol. Lett., 132, 203-208.
[Shears 1986] Shears, J.H.; Wood, P.M. Tri- and tetramethylhydroquinone as electron donors for ammonia monooxygenase in whole cells of Nitrosomonas europaea (1986), FEMS Microbiol. Lett., 33, 281-284.
[Rasche 1990] Rasche, M.E.; Hicks, R.E.; Hyman, M.R.; Arp, D.J. Oxidation of monohalogenated ethanes and n-chlorinated alkanes by whole cells of Nitrosomonas europaea (1990), J. Bacteriol., 172, 5368-5373.
[Ensign 1993] Ensign, S.A. Hyman, M.R.; Arp, D.J.: In vitro activation of ammonia monooxygenase from Nitrosomonas europaea by copper (1993), J. Bacteriol., 175, 1971-1980.
[Juliette 1995] Juliette, L.Y.; Hyman, M.R.; Arp, D.J. Roles of bovine serum albumin and copper in the assay and stability of ammonia monooxygenase activity in vitro (1995), J. Bacteriol., 177, 4908-4913.
[Schmidt 2008] Schmidt, I. Nitric oxide: interaction with the ammonia monooxygenase and regulation of metabolic activities in ammonia oxidizers (2008), Methods Enzymol., 440, 121-135.
[Gilch 2009b] Gilch, S.; Vogel, M.; Lorenz, M.W.; Meyer, O.; Schmidt, I. Interaction of the mechanism-based inactivator acetylene with ammonia monooxygenase of Nitrosomonas europaea (2009), Microbiology, 155, 279-284.
[Martens-Habbena 2011] Martens-Habbena, W.; Stahl, D.A. Nitrogen metabolism and kinetics of ammonia-oxidizing archaea (2011), Methods Enzymol., 496, 465-487.
[Lopez-Legentil 2010] Lopez-Legentil, S.; Erwin, P.M.; Pawlik, J.R.; Song, B. Effects of sponge bleaching on ammonia-oxidizing Archaea: distribution and relative expression of ammonia monooxygenase genes associated with the barrel sponge Xestospongia muta (2010), Microb. Ecol., 60, 561-571.
[Zhang 2013] Zhang, S.; Li, W.; Zhang, D.; Huang, X.; Qin, W.; Gu, J. Purification and characterization of a low-temperature ammonia monooxygenase from heterotrophic nitrifier Acinetobacter sp. Y16 (2013), Desalin. Water Treatment, 53, 257-262.
[Tavormina 2011] Tavormina, P.L.; Orphan, V.J.; Kalyuzhnaya, M.G.; Jetten, M.S.; Klotz, M.G. A novel family of functional operons encoding methane/ammonia monooxygenase-related proteins in gammaproteobacterial methanotrophs (2011), Environ. Microbiol. Rep., 3, 91-100.
[Zhang 2015] Zhang, S.; Li, W.; Zhang, D.; Huang, X.; Qin, W.; Gu, J. Purification and characterization of a low-temperature ammonia monooxygenase from heterotrophic nitrifier Acinetobacter sp. Y16 (2015), Desalin. Water Treatment, 53, 257-262 .
[Wang 2017] Wang, J.G.; Xia, F.; Zeleke, J.; Zou, B.; Rhee, S.K.; Quan, Z.X. An improved protocol with a highly degenerate primer targeting copper-containing membrane-bound monooxygenase genes for community analysis of methane- and ammonia-oxidizing bacteria (2017), FEMS Microbiol. Ecol., 93, doi: 10.1093/femsec/fiw244 .
[Kitamura 2016] Kitamura, R.; Ishii, K.; Maeda, I.; Kozaki, T.; Iwabuchi, K.; Saito, T. Evaluation of bacterial communities by bacteriome analysis targeting 16S rRNA genes and quantitative analysis of ammonia monooxygenase gene in different types of compost (2016), J. Biosci. Bioeng., 121, 57-65 .
[Macqueen 2016] Macqueen, D.J.; Gubry-Rangin, C. Molecular adaptation of ammonia monooxygenase during independent pH specialization in Thaumarchaeota (2016), Mol. Ecol., 25, 1986-1999 .
[Lawton 2014] Lawton, T.J.; Ham, J.; Sun, T.; Rosenzweig, A.C. Structural conservation of the B subunit in the ammonia monooxygenase/particulate methane monooxygenase superfamily (2014), Proteins, 82, 2263-2267 .